# Pelp1 (proline, glutamic acid and leucine rich protein 1)

Organism: Mus musculus
Source: TRRUST v2
Content: regulatory links found by sentence-based text mining and checked by hand

Repressed targets (5):
- Jun (Jun proto-oncogene, AP-1 transcription factor subunit): PMID 15456770
- Srf (serum response factor): PMID 15456770
- Nr3c1 (nuclear receptor subfamily 3, group C, member 1): PMID 15456770
- Nfkb1 (nuclear factor of kappa light polypeptide gene enhancer in B cells 1, p105): PMID 15456770
- Nr4a1 (nuclear receptor subfamily 4, group A, member 1): PMID 15456770
